A lipid-related gene of Macaca mulatta (LIPID MAPS Proteome Database).

Domains: Fibronectin type III; Immunoglobulin-like fold

Together, these records describe Phyhip, phytanoyl-CoA 2-hydroxylase interacting protein (Macaca mulatta).